Reaction: 2,4-dichlorophenol,NADPH:oxygen oxidoreductase(6-hydroxylating)
KEGG reaction R03997

Equation
2,4-Dichlorophenol + Oxygen + NADPH + H+ <=> 3,5-Dichlorocatechol + NADP+ + H2O

Compounds
* H2O (C00001, H2O)
* NADPH (C00005, C21H30N7O17P3)
* NADP+ (C00006, C21H29N7O17P3)
* Oxygen (C00007, O2)
* H+ (C00080, H)
* 2,4-Dichlorophenol (C02625, C6H4Cl2O)
* 3,5-Dichlorocatechol (C02933, C6H4Cl2O2)

Substrate-product pairs
* NADPH / NADP+ (RC00001)
* 2,4-Dichlorophenol / 3,5-Dichlorocatechol (RC00046)

Pathways
* Chlorocyclohexane and chlorobenzene degradation (map00361)
* Microbial metabolism in diverse environments (map01120)
* Degradation of aromatic compounds (map01220)

Enzymes
* 2,4-dichlorophenol 6-monooxygenase (EC 1.14.13.20)

Orthologs
* 2,4-dichlorophenol 6-monooxygenase (tfdB, K10676)

Cross-references
* RHEA: 20923
